Regulon: Bpet3002 regulon
Species: Bordetella petrii DSM 12804
Database: RegPrecise 3
Regulator family: GntR/MocR
Regulator locus tag: Bpet3002
Regulog: Bpet3002 - Alcaligenaceae
Regulator type: Transcription factor
Size: 2 genes in 1 operons
Method: comparative genomics reconstruction; positions are relative to the first gene's start codon

Regulated operons:
- COG1917-COG2128. Site: TTGTAGTACA-(14)-TTTTGGTGCT at -91 (score 8.5). Genes: COG1917 (Bpet3003): Uncharacterized conserved protein, contains double-stranded beta-helix domain; COG2128 (Bpet3004): Uncharacterized conserved protein.
